Glycan: (GlcNAc)1 (Man)2 (Man3X)1
KEGG glycan G07061

Properties:
* Mass: 527.5 (Man3X)
* Composition: (GlcNAc)1 (Man)2 (Man3X)1
